hydrazine
Rattus norvegicus, Comparative Toxicogenomics Database, MeSH C029424

Hydrazine results in decreased expression of mRNA:
- Amacr, Apoa2, Apoc1, Apoc3, Apoe, Atp5if1, Cat, Ces1d, Cyp2c22, Cyp2c7, Fabp1, Gck, Gpx1, Gsta3, Gstm2, Lipc, Pex6, Pon1, Pparg, Scd, Scp2, Sod1 (PMID 15370871)

Hydrazine results in increased expression of protein:
- Ces2e, Fbp1, Hspa5, Hspa9, Krt18, Krt8, Ndufs1, Rbp1, Serpina3n, Tpm3, Vcp (PMID 15370871)
- Mki67 (PMID 37527026)

Hydrazine results in decreased expression of protein:
- Aldh1l1, Apoa4, Apoe, Comt, Ddt, Pon1, Rgn, Serpina3c, Sod1, SULT1C1, Ttr (PMID 15370871)

Hydrazine results in increased expression of mRNA:
- Atp6v1d, Cyp17a1, Cyp1a1, Hspa5, Igfbp6, Lepr, Ppara, Slc2a1 (PMID 15370871)

Hydrazine results in decreased activity of protein:
- Gad2, Slc6a12 (PMID 12634427)

Hydrazine results in increased activity of protein:
- Cyp2e1 (PMID 15132840)

Hydrazine results in increased phosphorylation of protein:
- H2ax (PMID 37527026)

Effects on cell and tissue processes:
- [Metyrapone results in decreased xenobiotic catabolic process] which results in decreased metabolism of hydrazine, in Liver, Microsomes (PMID 7483660)
- [[NAD co-treated with NADP] results in increased xenobiotic catabolic process] which results in increased metabolism of hydrazine, in Liver, Microsomes (PMID 7483660)
- [NADP deficiency results in decreased xenobiotic catabolic process] which results in decreased metabolism of hydrazine, in Liver, Microsomes (PMID 7483660)
- [Oxygen deficiency results in decreased xenobiotic catabolic process] which results in decreased metabolism of hydrazine, in Liver, Microsomes (PMID 7483660)
- [Phenobarbital results in increased xenobiotic catabolic process] which results in increased metabolism of hydrazine, in Liver, Microsomes (PMID 7483660)
- [Piperonyl Butoxide results in decreased xenobiotic catabolic process] which results in decreased metabolism of hydrazine, in Liver, Microsomes (PMID 7483660)
